shieldin complex subunit 2
KEGG ortholog K26129
Symbol: SHLD2

Genes in model organisms:
  Homo sapiens (human): SHLD2
  Rattus norvegicus (rat): Shld2
